Caption: The human heme biosynthetic pathway. The pathway consists of 8 enzymatic steps: 4 localized in mitochondria and 4 in the cytosol. Only the type III isomers of uroporphyrinogen and coproporphyrinogen are metabolized to heme. Heme is exported from mitochondria for incorporation into cellular hemoproteins and, particularly in liver, exerts feedback regulation on 5-aminolevulinic acid synthase (ALAS1).
Paper: The porphyrias: advances in diagnosis and treatment. Manisha Balwani, et al. Blood. 2012 Nov 29;120(23):4496-4504. PMC3512229, F1
Pathway figure: The human heme biosynthetic pathway
